# Sulfamethazine
KEGG compound C19530

## Properties
- Formula: C12H14N4O2S
- Exact mass: 278.0837
- Mol weight: 278.33

## Comment
- Same as: D02436

## Cross-references
- CAS: 57-68-1
- PubChem: 124490202
- ChEBI: 102265
